Kinetic measurements of one enzymatic reaction
Sus scrofa: D-threo-aldose 1-dehydrogenase (EC 1.1.1.122). Source: Isolation of diphosphopyridine nucleotide-dependent L-fucose dehydrogenase from pork liver (PMID 4309152).
  - forward direction; tissue liver; rate law Michaelis-Menten; pH 8, 37 °C; concentration(NAD+) 0.0005 M, concentration(unknown compound) 0.0027 mg/ml, concentration(L-Fucose) 0 to 0.0025 M, Km(L-Fucose) 0.00032 M
  - forward direction; tissue liver; rate law Michaelis-Menten; pH 8, 37 °C; concentration(unknown compound) 0.0027 mg/ml, Km(NAD+) 2e-05 M, concentration(NAD+) 0 to 0.0004 M

Reaction: NAD+ + L-Fucose <-> NADH + H+ + L-Fucono-1,5-lactone (SABIO-RK)